HBE1: innate immunity interactions
Curated in InnateDB. Organism: Homo sapiens.

- NR2F2 interacts with HBE1 (physical association; NR2F2 dna). electrophoretic mobility supershift assay, lymphocyte, chronic myeloid leukemia cell line, PMID 11544252